3-oxo-5alpha-steroid 4-dehydrogenase (acceptor)
Rhea reaction RHEA:51048

Enzyme classification: EC 1.3.99.5, 3-oxo-5alpha-steroid 4-dehydrogenase (acceptor)
Equation: 5alpha-androstan-3,17-dione + A = androst-4-ene-3,17-dione + AH2
Left side:
- 5alpha-androstan-3,17-dione [5α-androstane-3,17-dione]: CHEBI:15994; formula C19H28O2, charge 0; SMILES C[C@]12CCC(=O)C[C@@H]1CC[C@@H]1[C@@H]2CC[C@]2(C)C(=O)CC[C@@H]12
- A [hydrogen acceptor]: CHEBI:13193; formula R, charge 0; SMILES *
Right side:
- androst-4-ene-3,17-dione: CHEBI:16422; formula C19H26O2, charge 0; SMILES C[C@]12CCC(=O)C=C1CC[C@@H]1[C@@H]2CC[C@]2(C)C(=O)CC[C@@H]12
- AH2 [hydrogen donor]: CHEBI:17499; formula H2R, charge 0; SMILES [H]*[H]
Reaction SMILES (left to right): [H][C@@]12CC[C@]3([H])[C@]([H])(CC[C@]4(C)C(=O)CC[C@@]34[H])[C@@]1(C)CCC(=O)C2.*>>[H][C@@]12CCC3=CC(=O)CC[C@]3(C)[C@@]1([H])CC[C@]1(C)C(=O)CC[C@@]21[H].[H]*[H]
Status: approved, chemically balanced.
Gene Ontology function: GO:0003865 3-oxo-5-alpha-steroid 4-dehydrogenase activity
Cross-references: MetaCyc RXN-12124; KEGG R01834
Specific form of: a 3-oxo-5alpha-steroid + A = a 3-oxo-Delta(4)-steroid + AH2 (RHEA:13805)
General form of 1 reaction(s):
- androst-4-ene-3,17-dione + NADPH + H(+) = 5alpha-androstan-3,17-dione + NADP(+) (RHEA:50816)

Enzymes curated in Swiss-Prot (2 proteins, 2 organisms):
- Comamonas testosteroni (Pseudomonas testosteroni): 3-oxo-5-alpha-steroid 4-dehydrogenase (Q59327; experimental; PMID:8655514)
- Rhodococcus jostii (strain RHA1): RHA1_ro05698, 3-oxo-5-alpha-steroid 4-dehydrogenase (Q0S4Q9; physiological direction left-to-right; curator inference; PMID:22833669)

Literature: PMID:12902225, PMID:13673006, PMID:8655514
